Automatic matches of the figure's words to Homo sapiens gene names (unchecked): HCA1, PC, CIT

Caption: Metabolic pathways that may be affected by lactate flooding of brain after traumatic brain injury. Entry of large amounts of exogenous lactate into a brain cell drives the lactate dehydrogenase reaction (LDH) towards pyruvate and NADH production, and at the same time co-transports H+ and generates a second H+ that can acidify the cytoplasm. Phosphofructokinase (PFK), one of the major regulatory enzymes of the glycolytic pathway, is very sensitive to small decreases in pH that inhibit its activity. Increased levels of glucose-6-phosphate will enhance its regulation of hexokinase activity by feedback inhibition. (Brown lines with a ball at one end denote inhibition.) Reduction of the NAD+ availablity will also impair glycolytic flux. Lactate flooding-mediated lowering of pH and NADH generation has the potential to impair glycolytic, glycogenolytic, and pentose-phosphate (P) shunt pathway fluxes. Cytoplasmic NAD+ is regenerated from NADH by the action of LDH or the malate-aspartate shuttle (MAS). Note that lactate cannot be oxidized if the MAS is impaired or if there is mitochondrial dysfunction. HK: hexokinase; Glc: glucose; Glc-6-P: glucose-6-phosphate (P); Fru-6-P: fructose-6-P; Fru-1,6-P2: fructose-1,6-P2; Lac: lactate; PDH: pyruvate dehydrogenase; PC: pyruvate carboxylase; OAA: oxaloacetate; cit: citrate; αKG: α-ketoglutarate; MCT: monocarboxylic acid transporter; GLUT: glucose transporter; NE: norepinephrine; LC: locus coeruleus. Modified from of Dienel GA. Brain lactate metabolism: the discoveries and the controversies. J Cereb Blood Flow Metab 2012; 32: 1107–1138. Copyright © 2012, International Society for Cerebral Blood Flow and Metabolism, with permission.
Paper: Microdialysate concentration changes do not provide sufficient information to evaluate metabolic effects of lactate supplementation in brain-injured patients. Gerald A Dienel, et al. J Cereb Blood Flow Metab. 2016 Nov;36(11):1844-1864. PMC5094313, F5
Pathway figure: Metabolic pathways that may be affected by lactate flooding of brain after traumatic brain injury
